Automatic matches of the figure's words to Mus musculus gene names (unchecked): Bel, Bax, Mtor

Caption: Schematic model illustrating the potential pathway associated with morphine-induced malignant biological behavior in H460 cells. Morphine acts on an MOR located on the H460 cell membrane, leading to Src activation. The activation of Src increases the levels of phospho-PI3KTyr607 and phospho-AKTSer473, which is inhibited by PP1. Src activates the PI3K/AKT pathway, leading to an increase in the expression of proapoptotic factors and a decrease in the expression of antiapoptotic factors. These changes induce Caspase-dependent and mitochondria-mediated apoptotic cell death, which was inhibited by deguelin. Activation of the PI3K/AKT pathway further activates mTOR, leading to an upregulation of factors that induce cell proliferation, migration, and invasion
Paper: Morphine promotes the malignant biological behavior of non-small cell lung cancer cells through the MOR/Src/mTOR pathway. Xingyun Liu, et al. Cancer Cell Int. 2021;21:622. PMC8613927, F8
Pathway figure: Morphine promotes the malignant biological behavior of non-small cell lung cancer cells through the MOR/Src/mTOR pathway
